MNXR146977: glutamine N-acyltransferase

Reaction: L-glutamine (MNXM37) + an acyl-CoA (MNXM729253) = CoA (MNXM727276) + an N(2)-acyl-L-glutamine (MNXM8913)
Not balanced or not checked.
Compounds:
- L-glutamine (MNXM37; chebi:58359), C5H10N2O3, charge 0, SMILES NC(=O)CC[C@H]([NH3+])C(=O)[O-]
- an acyl-CoA (MNXM729253; metacycM:ACYL-COA), C22H31N7O17P3S*, charge -4, SMILES [*]C(=O)SCCNC(=O)CCNC(=O)[C@H](O)C(C)(C)COP(=O)([O-])OP(=O)([O-])OC[C@H]1O[C@@H](N2C=NC3=C2N=CN=C3N)[C@H](O)[C@@H]1OP(=O)([O-])[O-]
- CoA (MNXM727276; chebi:57287), C21H32N7O16P3S, charge -4, SMILES CC(C)(COP(=O)([O-])OP(=O)([O-])OC[C@H]1O[C@@H](N2C=NC3=C2N=CN=C3N)[C@H](O)[C@@H]1OP(=O)([O-])[O-])[C@@H](O)C(=O)NCCC(=O)NCCS
- an N(2)-acyl-L-glutamine (MNXM8913; chebi:87584), C6H8N2O4*, charge -1, SMILES [*]C(=O)N[C@@H](CCC(N)=O)C(=O)[O-]
EC numbers: 2.3.1.68 (glutamine N-acyltransferase)

The same reaction in each source database:
- MetaCyc GLUTAMINE-N-ACYLTRANSFERASE-RXN: an acyl-CoA + L-glutamine => an N-acyl-L-glutamine + coenzyme A + H+
